5,6-epoxy-8,11,14-eicosatrienoic acid
Homo sapiens, Comparative Toxicogenomics Database, MeSH C040776

Interactions in context:
- CYP3A4 protein results in increased chemical synthesis of 5,6-epoxy-8,11,14-eicosatrienoic acid (PMID 12675279)
- Ketoconazole inhibits the reaction [CYP3A4 protein results in increased chemical synthesis of 5,6-epoxy-8,11,14-eicosatrienoic acid] (PMID 12675279)
